Target: KCTD9
Organism: Homo sapiens
Identifier: Q7L273
Protein name: BTB/POZ domain-containing protein KCTD9

Regulation collected from pathway and interaction resources:
- AR (Androgen receptor) regulates transcription of KCTD9 [HTRIdb; PMID 20610535]
- Binding partners, no direction known: CBX8 [HuRI, IntAct; PMID 25416956, 32296183]; CUL3 [HINT, HuRI, IntAct; PMID 26334369, 33961781, 25416956, 32296183]; GEM [HuRI, IntAct; PMID 25416956, 32296183]; GOLGA6A [HINT, HuRI, IntAct; PMID 33961781, 32296183]; GORASP2 [HuRI, IntAct; PMID 25416956, 29892012, 32296183]; KCTD9 [HINT, HuRI, IntAct; PMID 26334369, 21516116, 32296183]; NUP35 [HINT, HuRI, IntAct; PMID 33961781, 25416956, 32296183]; PSMA1 [HuRI, IntAct; PMID 25416956, 32296183]; SDCBP [HuRI, IntAct; PMID 25416956, 32296183]; SYT6 [HuRI, IntAct; PMID 25416956, 32296183]; TRIM27 [HuRI, IntAct; PMID 25416956, 32296183]; TRIM32 [HuRI, IntAct; PMID 25416956, 32296183]; TRIM42 [HuRI, IntAct; PMID 25416956, 32296183]

Intercellular roles and location: intracellular